One subsystem of iECB_1328, a genome-scale metabolic model of Escherichia coli B str. REL606: 14 reactions and 21 genes.

1. Fumarate reductase, EC 1.3.99.1
   2-Demethylmenaquinol 8 + Fumarate → 2-Demethylmenaquinone 8 + Succinate  (cytosol)
   Genes: frdD and frdC and frdB and frdA

2. Succinyl-CoA synthetase (ADP-forming), EC 6.2.1.5
   ATP + Coenzyme A + Succinate ⇌ ADP + Phosphate + Succinyl-CoA  (cytosol)
   Genes: sucC and sucD

3. Fumarase, EC 4.2.1.2
   Fumarate + H2O ⇌ L-Malate  (cytosol)
   Genes: fumA or fumC

4. Malate dehydrogenase, EC 1.1.1.37, 1.1.1.299
   L-Malate + Nicotinamide adenine dinucleotide ⇌ H+ + Nicotinamide adenine dinucleotide - reduced + Oxaloacetate  (cytosol)
   Genes: mdh

5. Citrate synthase, EC 2.3.3.16, 2.3.3.1, 2.3.3.3
   Acetyl-CoA + H2O + Oxaloacetate → Citrate + Coenzyme A + H+  (cytosol)
   Genes: gltA

6. Aconitase (half-reaction A, Citrate hydro-lyase), EC 4.2.1.3
   Citrate ⇌ Cis-Aconitate + H2O  (cytosol)
   Genes: acnB or acnA

7. Aconitase (half-reaction B, Isocitrate hydro-lyase), EC 4.2.1.3
   Cis-Aconitate + H2O ⇌ Isocitrate  (cytosol)
   Genes: acnB or acnA

8. Isocitrate dehydrogenase (NADP), EC 1.1.1.42
   Isocitrate + Nicotinamide adenine dinucleotide phosphate ⇌ 2-Oxoglutarate + CO2 + Nicotinamide adenine dinucleotide phosphate - reduced  (cytosol)
   Genes: icdA

9. 2-Oxogluterate dehydrogenase, EC 1.2.1.52, 2.3.1.61, 1.8.1.4, 1.2.4.2
   2-Oxoglutarate + Coenzyme A + Nicotinamide adenine dinucleotide → CO2 + Nicotinamide adenine dinucleotide - reduced + Succinyl-CoA  (cytosol)
   Genes: lpdA and sucA and sucB

10. Citrate lyase, EC 4.1.3.6
   Citrate → Acetate + Oxaloacetate  (cytosol)
   Genes: (citF and citE and citD) and citX

11. Malate oxidase, EC 1.1.5.4
   L-Malate + O2 ⇌ Hydrogen peroxide + Oxaloacetate  (cytosol)

12. Malate dehydrogenase (ubiquinone 8 as acceptor)
   L-Malate + Ubiquinone-8 → Oxaloacetate + Ubiquinol-8  (cytosol)
   Genes: mqo

13. Malate dehydrogenase (menaquinone 8 as acceptor)
   L-Malate + Menaquinone 8 → Menaquinol 8 + Oxaloacetate  (cytosol)
   Genes: mqo

14. Fumarate reductase
   Fumarate + Menaquinol 8 → Menaquinone 8 + Succinate  (cytosol)
   Genes: frdD and frdC and frdB and frdA

Subsystem: Citric Acid Cycle